PLSCR1 (phospholipid scramblase 1)
Homo sapiens, PhosphoSitePlus regulatory sites

Protein type: Calcium-binding; Membrane protein, integral
UniProt: O15162

Modified sites with a known effect (3):
- Y69 phosphorylation: PVPNQPVyNQPVYNQ | function: molecular association, regulation; intracellular localization | process: carcinogenesis, induced; cell growth, induced; transcription, induced | protein binding: SHC1 (induced); STAT3 (induced) | other binding: DNA (induced) | note: induces binding to STAT1 promoter and STAT1 expression | PMID 12871937; 32292520
- Y74 phosphorylation: PVYNQPVyNQPVGAA | function: molecular association, regulation; intracellular localization | process: carcinogenesis, induced; cell growth, induced; transcription, induced | protein binding: SHC1 (induced); STAT3 (induced) | other binding: DNA (induced) | note: induces binding to STAT1 promoter and STAT1 expression | PMID 12871937; 32292520
- T161 phosphorylation: CGPSRPFtLRIIDNM | domain Scramblase | function: activity, induced | PMID 10770950
